MNXR112806: ATP:(R)-pantoate 4-phosphotransferase

Reaction: H(+) + (R)-4-phosphopantoate + ADP = ATP + (R)-pantoate
Mass and charge balanced.
EC numbers: 2.7.1.169 (pantoate kinase)

The same reaction in each source database:
- KEGG R09378 (ATP:(R)-pantoate 4-phosphotransferase): ATP + (R)-Pantoate <=> ADP + (R)-4-Phosphopantoate
- MetaCyc RXN-11782: ATP + (R)-pantoate => H+ + ADP + (R)-4-phosphopantoate
- Rhea 28246: (R)-pantoate + ATP = (R)-4-phosphopantoate + ADP + H(+)
- SABIO-RK 15739: ATP + D-Pantoate = ADP + (R)-4-Phosphopantoate
- ModelSEED rxn16217 (ATP:(R)-pantoate 4-phosphotransferase; PoK; R09378; TK2141 protein; pantoate kinase): ATP + Pantoate = ADP + H+ + (R)-4-Phosphopantoate
